MAPK signaling pathway containing T
Unique miRomics Expression Profiles in Tannerella forsythia-Infected Mandibles during Periodontitis Using Machine Learning. Chairmandurai Aravindraja, et al. Int J Mol Sci. 2023 Nov;24(22). PMC10671577, F3

(A) MAPK signaling pathway containing T. forsythia upregulated miRNAs in mandibles compared with sham-infected controls at p ≤ 0.05, adapted from the pathway express and using KEGG. Red boxes indicate 45 upregulated miRNA profiles from the NanoString analysis. Green boxes indicate no change in gene expression. An arrow indicates a molecular interaction resulting in classical MAP kinase pathway, phosphatidylinositol signaling system, JNK and p 38 MAP kinase pathway, p53 signaling pathway, ERK5 pathway, Wnt signaling pathway. A line without an arrowhead indicates a molecular interaction resulting in inhibition. Solid and dash-dotted lines denote direct and indirect relationships, respectively. +P indicates phosphorylation, and −P indicates dephosphorylation. The MAPK cascade is a highly conserved module that is involved in various cellular functions, including cell proliferation, differentiation and migration. (B) T cell receptor signaling pathway containing T. forsythia downregulated miRNAs in mandibles compared with sham-infected controls at p ≤ 0.05, adapted from the pathway express and using KEGG. Red boxes indicate 31 significantly downregulated miRNA profiles from the NanoString analysis. Green boxes indicate no change in gene expression. An arrow indicates a molecular interaction resulting in MAPK signaling pathway, calcium signaling pathway, PI3K-Akt signaling pathway, NF-κB signaling pathway, and ubiquitin-mediated proteolysis. A line without an arrowhead indicates a molecular interaction resulting in inhibition

Candidate Homo sapiens genes, from OCR of the figure and alias matching: CHUK, STMN1, EGF, EGFR, BRAF, FGF9, GRB2, MPI, ELK1, SRF, PDGFRA, MOS, PTPRR, AKT3, TNF, TRAF2, FAS, DAXX, MAX, CD14, TOB2, ECSIT, CDC25B
